A lipid-related gene of Macaca mulatta (LIPID MAPS Proteome Database).

The entry described above is FASN, fatty acid synthase (Macaca mulatta).